MNXR196807: ginsenosidase type I

Reaction: D-glucose + (20S)-ginsenoside F2 + D-xylose = ginsenoside Rb3 + 2 H2O
Mass and charge balanced.
Compounds:
- D-glucose (MNXM1364061; chebi:4167), C6H12O6, charge 0, SMILES OC[C@H]1OC(O)[C@H](O)[C@@H](O)[C@@H]1O
- (20S)-ginsenoside F2 (MNXM1371024; chebi:77145), C42H72O13, charge 0, SMILES CC(C)=CCC[C@](C)(O[C@@H]1O[C@H](CO)[C@@H](O)[C@H](O)[C@H]1O)[C@H]1CC[C@]2(C)[C@@H]1[C@H](O)C[C@@H]1[C@@]3(C)CC[C@H](O[C@@H]4O[C@H](CO)[C@@H](O)[C@H](O)[C@H]4O)C(C)(C)[C@@H]3CC[C@]12C
- D-xylose (MNXM169454; chebi:53455), C5H10O5, charge 0, SMILES OC1OC[C@@H](O)[C@H](O)[C@H]1O
- ginsenoside Rb3 (MNXM147112; chebi:77153), C53H90O22, charge 0, SMILES CC(C)=CCC[C@](C)(O[C@@H]1O[C@H](CO[C@@H]2OC[C@@H](O)[C@H](O)[C@H]2O)[C@@H](O)[C@H](O)[C@H]1O)[C@H]1CC[C@]2(C)[C@@H]1[C@H](O)C[C@@H]1[C@@]3(C)CC[C@H](O[C@@H]4O[C@H](CO)[C@@H](O)[C@H](O)[C@H]4O[C@@H]4O[C@H](CO)[C@@H](O)[C@H](O)[C@H]4O)C(C)(C)[C@@H]3CC[C@]12C
- H2O (WATER; mnx:WATER), H2O, charge 0, SMILES [H]O[H]
EC numbers: 3.2.1.193 (ginsenosidase type I)

The same reaction in each source database:
- MetaCyc RXN-14590: ginsenoside Rb3 + 2 H2O => ginsenoside F2 + D-glucopyranose + D-xylopyranose
